MetaCyc pathway: NAD/NADP-NADH/NADPH mitochondrial interconversion (yeast)

8 reactions in ModelSEED biochemistry, ordered through shared intermediates.

1. rxn00077 | ATP:NAD+ 2'-phosphotransferase | ATP + NAD <=> NADP + ADP + H+ | EC 2.7.1.23; dG'0 -2.0 +/- 0.0 kcal/mol (openTECR)
2. rxn00078 | ATP:NADH 2'-phosphotransferase | ATP + NADH <=> NADPH + ADP + H+ | EC 2.7.1.86; dG'0 -2.0 +/- 2.1 kcal/mol (dGPredictor)
3. rxn08975 | dihydronicotinamide adenine dinucleotide-coenzyme Q reductase | NADH + H+ + Ubiquinone-8 => NAD + Ubiquinol-8 | EC 1.6.5.2, 1.6.5.3, 1.6.5.9
4. rxn19116 | aldehyde dehydrogenase (NADP+) | H2O + NADP + Aldehydes <=> NADPH + H+ + Carboxylates | EC 1.2.1.4
5. rxn19121 | CoA-independent aldehyde dehydrogenase | H2O + NAD + Aldehydes <=> NADH + H+ + Carboxylates | EC 1.2.1.3
6. rxn20240 | dihydronicotinamide adenine dinucleotide-coenzyme Q reductase | NADH + H+ + Ubiquinones <=> NAD + Ubiquinols | EC 1.6.5.-, 1.6.5.3, 1.6.5.9
7. rxn36772 | dihydronicotinamide adenine dinucleotide-coenzyme Q reductase | NADH + H+ + Ubiquinone-9 => NAD + ubiquinol(9) | EC 1.6.5.2, 1.6.5.3
8. rxn36773 | dihydronicotinamide adenine dinucleotide-coenzyme Q reductase | NADH + H+ + Ubidecarenone => NAD + ubiquinol(10) | EC 1.6.5.2, 1.6.5.3

Classes: NAD Metabolism; Cofactor, Prosthetic Group, Electron Carrier, and Vitamin Biosynthesis

Contained in: superpathway NAD/NADP-NADH/NADPH interconversion (yeast)